LINC01624 (Homo sapiens): relations recorded in Comparative Toxicogenomics Database

LINC01624 is affected by S-(1,2-dichlorovinyl)-L-cysteine [PMID 35811015]; lipopolysaccharide [PMID 35811015].